Riboflavin biosynthesis in Pseudomonas paraeruginosa (strain DSM 24068 / PA7) (Pseudomonas aeruginosa (strain PA7))

Class: Cofactor biosynthesis

Sub-pathway: 5-amino-6-(D-ribitylamino)uracil from GTP
Step 1 of 4: GTP cyclohydrolase-2, gene ribA (PSPA7_1054), UniProt A6V055, EC 3.5.4.25
  GTP + 4 H2O = 2,5-diamino-6-hydroxy-4-(5-phosphoribosylamino)-pyrimidine + formate + 2 phosphate + 3 H(+) [RHEA:23704]
  Cofactors: Zn(2+)
  Evidence for the pathway: by sequence model

Sub-pathway: riboflavin from 2-hydroxy-3-oxobutyl phosphate and 5-amino-6-(D-ribitylamino)uracil
Step 1 of 2: 6,7-dimethyl-8-ribityllumazine synthase, gene ribH (PSPA7_1048), UniProt A6V049, EC 2.5.1.78
  (2S)-2-hydroxy-3-oxobutyl phosphate + 5-amino-6-(D-ribitylamino)uracil = 6,7-dimethyl-8-(1-D-ribityl)lumazine + phosphate + 2 H2O + H(+) [RHEA:26152]
  Evidence for the pathway: by sequence model
